FOXB1: pathway-derived functional interactions
Reactome functional interaction network. Organism: Homo sapiens.

FOXB1 is acted on by [expression control] CTBP2.